Organism: Methylococcus capsulatus (strain ATCC 33009 / NCIMB 11132 / Bath)

Member: Thymidylate synthase, gene thyA (MCA2728), UniProt Q603S2, EC 2.1.1.45
  dUMP + (6R)-5,10-methylene-5,6,7,8-tetrahydrofolate = 7,8-dihydrofolate + dTMP [RHEA:12104]
  Location: Cytoplasm
  Evidence for the pathway: by sequence model

Pathway: dTTP biosynthesis (pyrimidine metabolism) in Methylococcus capsulatus (strain ATCC 33009 / NCIMB 11132 / Bath).
